# CDH1 reduced expression
KEGG variant 999v1, Homo sapiens
Type: 
Gene: CDH1  cadherin-1 isoform 1 preproprotein

Variations:
reduced expression

Networks:
WNT signaling (cancer) (nt06215)
Thyroid cancer (nt06274)

Diseases:
Thyroid cancer (H00032)

References:
Kato N et al. E-cadherin expression in follicular carcinoma of the thyroid. Pathol Int 52:13-8 (2002) doi:10.1046/j.1440-1827.2002.01310.x
Rocha AS et al. E-cadherin loss rather than beta-catenin alterations is a common feature of poorly differentiated thyroid carcinomas. Histopathology 42:580-7 (2003) doi:10.1046/j.1365-2559.2003.01642.x
Rocha AS et al. Abnormalities of the E-cadherin/catenin adhesion complex in classical papillary thyroid carcinoma and in its diffuse sclerosing variant. J Pathol 194:358-66 (2001) doi:10.1002/path.905
Soares P et al. E-cadherin gene alterations are rare events in thyroid tumors. PMID:8985087
